Biosynthesis of nonactin, monactin, dinactin, trinactin and 1 more in Streptomyces griseus subsp. griseus

Organism: Streptomyces griseus subsp. griseus (NCBI taxon 67263)
Biosynthetic class: PKS
Locus: AF263012.1
Annotation: completeness unknown, quality questionable.

Compounds
nonactin: C40H64O12, 736.4398 Da; SMILES C[C@@H]1C[C@H]2CC[C@H](O2)[C@@H](C(=O)O[C@H](C[C@@H]3CC[C@@H](O3)[C@H](C(=O)O[C@@H](C[C@H]4CC[C@H](O4)[C@@H](C(=O)O[C@H](C[C@@H]5CC[C@@H](O5)[C@H](C(=O)O1)C)C)C)C)C)C)C; database ids pubchem:72519
monactin: C41H66O12, 750.4554 Da; SMILES CC[C@@H]1C[C@H]2CC[C@H](O2)[C@@H](C(=O)O[C@H](C[C@@H]3CC[C@@H](O3)[C@H](C(=O)O[C@@H](C[C@H]4CC[C@H](O4)[C@@H](C(=O)O[C@H](C[C@@H]5CC[C@@H](O5)[C@H](C(=O)O1)C)C)C)C)C)C)C; database ids pubchem:15560592
dinactin: C42H68O12, 764.4711 Da; SMILES CCC1CC2CCC(O2)C(C(=O)OC(CC3CCC(O3)C(C(=O)OC(CC4CCC(O4)C(C(=O)OC(CC5CCC(O5)C(C(=O)O1)C)C)C)CC)C)C)C; database ids pubchem:248000
trinactin: C43H70O12, 778.4867 Da; SMILES CC[C@@H]1C[C@H]2CC[C@H](O2)[C@@H](C(=O)O[C@H](C[C@@H]3CC[C@@H](O3)[C@H](C(=O)O[C@@H](C[C@H]4CC[C@H](O4)[C@@H](C(=O)O[C@H](C[C@@H]5CC[C@@H](O5)[C@H](C(=O)O1)C)CC)C)CC)C)C)C; database ids pubchem:169021
tetranactin: C44H72O12, 792.5024 Da; SMILES CC[C@H]1C[C@@H]2CC[C@@H](O2)[C@H](C(=O)O[C@@H](C[C@H]3CC[C@H](O3)[C@@H](C(=O)O[C@H](C[C@@H]4CC[C@@H](O4)[C@H](C(=O)O[C@@H](C[C@H]5CC[C@H](O5)[C@@H](C(=O)O1)C)CC)C)CC)C)CC)C; database ids pubchem:441165

Genes, in cluster order
nonH (AAF81240.1; 261 aa, + strand): flavoprotein reductase nonH
AAF81241.1 (320 aa, + strand): flavoprotein reductase
AAF81242.1 (463 aa, - strand): amino acid monooxygenase-like protein. predicted role: biosynthetic, additional
AAF81243.1 (525 aa, - strand): amino acid decarboxylase-like protein. predicted role: biosynthetic, additional; domain order Aminotran_5
AAF81244.1 (321 aa, - strand): unknown
AAF81245.1 (774 aa, - strand): 5-methyltetrahydropteroyltriglutamate- homocysteine methyltransferase-like protein

References: PMID 10858335